EC 2.3.1.42: glycerone-phosphate O-acyltransferase (BRENDA) (part 2 of 2)
Reaction: acyl-CoA + glycerone phosphate = CoA + acylglycerone phosphate

Thai, T.P.; Heid, H.; Rackwitz, H.R.; Hunziker, A.; Gorgas, K.; Just, W.W. Ether lipid biosynthesis: isolation and molecular characterization of human dihydroxyacetonephosphate acyltransferase (1997), FEBS Lett., 420, 205-211.
Organisms: Homo sapiens, Oryctolagus cuniculus
Protein: GNPAT (O15228) [Homo sapiens]
Natural substrates and products: palmitoyl-CoA + dihydroxyacetone phosphate -> CoA + monopalmitoyldihydroxyacetone phosphate [Oryctolagus cuniculus]
Substrates and products: acyl-CoA + dihydroxyacetone phosphate -> CoA + acyldihydroxyacetone phosphate [Oryctolagus cuniculus, Homo sapiens]
Specific activity: 0.0018 µmol/min/mg (peroxisomes) [Oryctolagus cuniculus]
Localisation: peroxisome [Oryctolagus cuniculus]
Source tissue: harderian gland [Oryctolagus cuniculus]
Molecular weight: amino acid sequence determination [Homo sapiens]; 72000 Da (gel filtration) [Oryctolagus cuniculus]; 77190 Da (DNA sequence determination) [Homo sapiens]; 210000 Da (heterooligomeric complex consisting of 3 polypeptides of 76, 72 and 69 kDa, sucrose density gradient centrifugation) [Oryctolagus cuniculus]
Cloning: enzyme cloned from a cDNA library matching EST-clones with peptides from rabbit peroxisomal enzyme, DNA sequence determination [Homo sapiens]
Names used: DAP-AT [Oryctolagus cuniculus, Homo sapiens]

Hajra, A.K. Dihydroxyacetone phosphate acyltransferase (1997), Biochim. Biophys. Acta, 1348, 27-34.
Organisms: Cavia porcellus, Homo sapiens, no activity in Schizosaccharomyces pombe, Oryctolagus cuniculus, Rattus norvegicus, Saccharomyces cerevisiae, Saccharomyces pastorianus
Natural substrates and products: enzyme activity is reduced with disorders: neonatal adrenoleukodystrophy, infantile Refsum disease, and hyperpipecolic acidemia [Homo sapiens]; enzyme amount is reduced by 90% in Zellweger syndrome [Homo sapiens]; patients affected with rhizomelic chondrodysplasia punctata show reduced enzyme activity due to a defect in peroxisomal targeting [Homo sapiens]; palmitoyl-CoA + dihydroxyacetone phosphate => CoA + monopalmitoyldihydroxyacetone phosphate (no precursor for glycerol ether lipids) [Saccharomyces cerevisiae]; palmitoyl-CoA + dihydroxyacetone phosphate <=> CoA + monopalmitoyldihydroxyacetone phosphate (obligate precursor in ether lipids biosynthesis) [Cavia porcellus]; palmitoyl-CoA + dihydroxyacetone phosphate => CoA + monopalmitoyldihydroxyacetone phosphate (obligate precursor in ether lipids biosynthesis) [Homo sapiens, Rattus norvegicus, Saccharomyces cerevisiae, Oryctolagus cuniculus]; palmitoyl-CoA + dihydroxyacetone phosphate <=> CoA + monopalmitoyldihydroxyacetone phosphate (reaction in phosphatidic acid biosynthesis) [Cavia porcellus]; palmitoyl-CoA + dihydroxyacetone phosphate => CoA + monopalmitoyldihydroxyacetone phosphate (reaction in phosphatidic acid biosynthesis) [Homo sapiens, Rattus norvegicus, Saccharomyces cerevisiae, Oryctolagus cuniculus]
Substrates and products: acyl-CoA + dihydroxyacetone phosphate <=> CoA + acyldihydroxyacetone phosphate [Cavia porcellus]; acyl-CoA + dihydroxyacetone phosphate => CoA + acyldihydroxyacetone phosphate [Homo sapiens, Rattus norvegicus, Saccharomyces cerevisiae, Oryctolagus cuniculus]; palmitoyl-CoA + dihydroxyacetone phosphate => CoA + monopalmitoyldihydroxyacetone phosphate [Cavia porcellus, Homo sapiens, Rattus norvegicus, Saccharomyces cerevisiae, Oryctolagus cuniculus]; stearoyl-CoA + dihydroxyacetone phosphate => CoA + stearoyldihydroxyacetone phosphate [Cavia porcellus, Homo sapiens, Rattus norvegicus, Saccharomyces cerevisiae, Oryctolagus cuniculus]
Metals and ions: Mg2+ (stimulation) [Cavia porcellus]; no activation by Mg2+, partially purified [Cavia porcellus, Rattus norvegicus]; no activation by Mn2+, partially purified [Cavia porcellus]
Activators (+): acetaldehyde [Cavia porcellus]; Isopropanol (stimulation) [Cavia porcellus]; heat shock, osmotic shock and freeze-thaw cycles increase enzyme activity [Cavia porcellus]; Phospholipid (stimulates partially purified enzyme, not membrane-bound) [Cavia porcellus]
Inhibitors (-): 5,5'-dithio-bis(2-nitrobenzoate) (i.e. DTNB; no inhibition) [Cavia porcellus, Homo sapiens, Oryctolagus cuniculus, Rattus norvegicus, Saccharomyces cerevisiae]; Hg2+ [Cavia porcellus]; N-ethylmaleimide (no inhibition) [Cavia porcellus, Homo sapiens, Oryctolagus cuniculus, Rattus norvegicus, Saccharomyces cerevisiae]; Pb2+ [Cavia porcellus]
KM: 0.04-0.06 mM for dihydroxyacetone phosphate (low concentration of substrate) [Cavia porcellus]; 0.2-0.25 mM for dihydroxyacetone phosphate (high concentration of substrate) [Cavia porcellus]
Specific activity: assay methods, overview [Cavia porcellus, Homo sapiens, Rattus norvegicus, Saccharomyces cerevisiae, Oryctolagus cuniculus]
Localisation: microsome [Cavia porcellus, Homo sapiens, Rattus norvegicus, Oryctolagus cuniculus]; peroxisome (membrane-bound) [Cavia porcellus, Homo sapiens, Rattus norvegicus, Oryctolagus cuniculus]; peroxisome (microperoxisome of brain, intestinal mucosa) [Rattus norvegicus]; peroxisome (catalytic site at inner surface of peroxisomal membrane) [Cavia porcellus, Homo sapiens, Rattus norvegicus]
Source tissue: adipocyte [Cavia porcellus, Rattus norvegicus]; brain [Rattus norvegicus]; harderian gland [Oryctolagus cuniculus]; intestine (mucosa) [Rattus norvegicus]; kidney [Cavia porcellus, Rattus norvegicus]; liver [Cavia porcellus, Homo sapiens, Rattus norvegicus, Oryctolagus cuniculus]; placenta [Homo sapiens]; skin fibroblast (cell culture) [Homo sapiens]; spleen [Cavia porcellus, Rattus norvegicus]
pH optimum: overview [Cavia porcellus, Homo sapiens, Rattus norvegicus, Saccharomyces cerevisiae, Oryctolagus cuniculus]
Thermal stability: membrane-bound: heat-stable [Cavia porcellus, Rattus norvegicus]; 55 °C [Rattus norvegicus]; 55 °C (15 min stable, crude peroxisomal preparation) [Cavia porcellus]
Stability: heat shock, osmotic shock and freeze-thaw cycles increase enzyme activity at pH 7.5, at pH 5.5 activity is decreased [Cavia porcellus]
Names used: DHAPAT [Cavia porcellus, Homo sapiens, Rattus norvegicus, Saccharomyces cerevisiae, Oryctolagus cuniculus]

Ofman, R.; Hogenhout, E.M.; Wanders, R.J. Identification and characterization of the mouse cDNA encoding acyl-CoA:dihydroxyacetone phosphate acyltransferase (1999), Biochim. Biophys. Acta, 1439, 89-94.
Organisms: Homo sapiens, Mus musculus
Protein: GNPAT (O15228) [Homo sapiens]
Natural substrates and products: palmitoyl-CoA + dihydroxyacetone phosphate -> CoA + monopalmitoyldihydroxyacetone phosphate (recombinant in Saccharomyces cerevisiae cells) [Mus musculus, Homo sapiens]
Substrates and products: acyl-CoA + dihydroxyacetone phosphate -> CoA + acyldihydroxyacetone phosphate [Mus musculus, Homo sapiens]
Source tissue: brain [Mus musculus]; heart [Mus musculus]; kidney [Mus musculus]; liver [Mus musculus]; lung [Mus musculus]; spleen (low activity) [Mus musculus]; testis [Mus musculus]
Cloning: functional expression in Saccharomyces cerevisiae [Homo sapiens]; functional expression in Saccharomyces cerevisiae, DNA and amino acid sequence determination [Mus musculus]

Andre, A.; Tessier, C.; Bretillon, L.; Sebedio, J.L.; Chardigny, J.M. In situ hybridization of dihydroxyacetone phosphate acyltransferase, the regulating enzyme involved in plasmalogen biosynthesis (2005), Brain Res. Mol. Brain Res., 136, 142-147.
Organisms: Rattus norvegicus
Protein: Gnpat (Q9ES71) (male Wistar rats)
Natural substrates and products: acyl-CoA + glycerone phosphate -> CoA + acylglycerone phosphate (enzyme is involved in biosynthesis of plasmalogens, regulating enzyme)
Substrates and products: acyl-CoA + glycerone phosphate -> CoA + acylglycerone phosphate
Source tissue: brain (in internal structures of cerebellum, hippocampus, and corpus callosum); cerebellum; corpus callosum; hippocampus; liver (enzyme expression throughout liver tissue); optimization of in situ hybridization for detection of enzyme in liver and brain tissues
Names used: DHAP-AT; dihydroxyacetone phosphate acyltransferase

Liu, D.; Nagan, N.; Just, W.W.; Rodemer, C.; Thai, T.P.; Zoeller, R.A. Role of dihydroxyacetonephosphate acyltransferase in the biosynthesis of plasmalogens and nonether glycerolipids (2005), J. Lipid Res., 46, 727-735.
Organisms: Cricetulus griseus, Homo sapiens
Natural substrates and products: acyl-CoA + glycerone phosphate -> CoA + acylglycerone phosphate (enzyme is essential for biosynthesis of plasmalogens and nonetherlipids, the peroxisomal isozymes does not contribute to nonetherlipid biosynthesis) [Cricetulus griseus, Homo sapiens]
Substrates and products: acyl-CoA + glycerone phosphate -> CoA + acylglycerone phosphate [Cricetulus griseus, Homo sapiens]
Specific activity: 0.00004-0.00008 µmol/min/mg (CHO-NRe1-4 cell expressing the human enzyme) [Cricetulus griseus, Homo sapiens]; 0.00042 µmol/min/mg (CHO-K1 wild-type cell) [Cricetulus griseus]; 0.00245 µmol/min/mg (CHO-NRe1-4 cell overexpressing the human enzyme) [Cricetulus griseus, Homo sapiens]
Localisation: peroxisome [Cricetulus griseus, Homo sapiens]
Source tissue: cell culture (CHO-K1 cell line) [Cricetulus griseus]; CHO-K1 cell [Cricetulus griseus]; ovary [Cricetulus griseus]
pH optimum: 5.5 [Cricetulus griseus, Homo sapiens]
Temperature optimum: 37 °C (assay at) [Cricetulus griseus, Homo sapiens]
Cloning: expression in CHO cell line NRe1-4 with severe enzyme activity defects restores the plasmalogen biosynthesis activity to 10% of wild-type activity, overexpression of the human enzyme leads to 6fold increased enzyme activity and 55% restored plasmalogen synthesizing activity, nonether glycerolipid biosynthesis is unaffected or dcreased in both cases [Homo sapiens]; expression of the human enzyme encoding cDNA in a CHO cell line NRe1-4 with severe enzyme activity defects restores the plasmalogen biosynthesis activity to 10% of wild-type activity, overexpression of the human enzyme leads to 6fold increased enzyme activity and 55% restored plasmalogen synthesizing activity, nonether glycerolipid biosynthesis is unaffected or decreased in both cases [Cricetulus griseus]
Names used: DHAPAT [Cricetulus griseus, Homo sapiens]; dihydroxyacetonephosphate acyltransferase [Cricetulus griseus, Homo sapiens]

Andre, A.; Juaneda, P.; Sebedio, J.L.; Chardigny, J.M. Plasmalogen metabolism-related enzymes in rat brain during aging: influence of n-3 fatty acid intake (2006), Biochimie, 88, 103-111.
Organisms: Rattus norvegicus
Natural substrates and products: additional information; comment, then products: the enzyme is involved in the first step of plasmalogen biosynthesis, overview (not stated)
Substrates and products: dihydroxyacetone phosphate + palmitoyl-CoA -> palmitoyl-glycerone phosphate + CoA; the enzyme is involved in the first step of plasmalogen biosynthesis, overview; products: (not stated)
Metals and ions: Mg2+
Localisation: peroxisome
Source tissue: brain from rats fed on different, e.g. alpha-linolenic acid-deficient, diets; the enzyme activity is not significantly modified by the diet, but is influenced by age, the activity increased between 7% and 15% from weaning to 9 months of diet, then decreased from young to aged rats, overview
Temperature optimum: 37 assay at
Purification: native enzyme partially by subcellular fractionation
Names used: DHAPAT; dihydroxyacetone phosphate acyltransferase
Organism: male Wistar rats
Specific activity (µmol/min/mg): additional information
pH Optimum: 5.4 assay at

Zufferey, R.; Ben Mamoun, C. Leishmania major expresses a single dihydroxyacetone phosphate acyltransferase localized in the glycosome, important for rapid growth and survival at high cell density and essential for virulence (2006), J. Biol. Chem., 281, 7952-7959.
Organisms: Leishmania major
Protein: gene DAT
Natural substrates and products: dihydroxyacetone phosphate + acyl-CoA -> 1-acyl-glycerone phosphate + CoA (the enzyme performs the initial and obligatory step in the biosynthesis of ether lipids in most organisms that synthesize alkylglycerolipids and is important for rapid growth and survival at high cell density and essential for virulence, overview, lack of DAT causes a major alteration in parasite division during the logarithmic phase of growth, an accelerated cell death during stationary phase, and loss of virulence in mice)
Substrates and products: dihydroxyacetone phosphate + arachidoyl-CoA -> 1-arachidoyl-glycerone phosphate + CoA; dihydroxyacetone phosphate + lauroyl-CoA -> 1-lauroyl-glycerone phosphate + CoA; dihydroxyacetone phosphate + linoleoyl-CoA -> 1-linoleoyl-glycerone phosphate + CoA; dihydroxyacetone phosphate + myristoyl-CoA -> 1-myristoyl-glycerone phosphate + CoA; dihydroxyacetone phosphate + oleoyl-CoA -> 1-oleoyl-glycerone phosphate + CoA; dihydroxyacetone phosphate + palmitoleoyl-CoA -> 1-palmitoleoyl-glycerone phosphate + CoA; dihydroxyacetone phosphate + palmitoyl-CoA -> palmitoyl-glycerone phosphate + CoA (palmitoyl-CoA is the preferred acyl-CoA substrate); dihydroxyacetone phosphate + stearoyl-CoA -> 1-stearoyl-glycerone phosphate + CoA
Metals and ions: Mg2+
KM: Michaelis-Menten kinetics; 0.69 mM for dihydroxyacetone phosphate (pH 7.5, 30°C, recombinant enzyme)
Localisation: glycosome
Source tissue: promastigote stage parasites
Variants: construction of a DELTAmdat/DELTAlmdat null mutant results in complete abrogation of the parasite dihydroxyacetone phosphate acyltransferase activity, lack of LmDAT causes a major alteration in parasite division during the logarithmic phase of growth, an accelerated cell death during stationary phase, and loss of virulence in mice, phenotype, overview
pH optimum: 7.5 (assay at)
Temperature optimum: 30 °C (assay at)
Cloning: gene DAT, DNA amd amino acid sequence determination and analysis, DAT functionally complements the lethality resulting from the loss of both dihydroxyacetone phosphate and glycerol-3-phosphate acyltransferase activities in yeast, recombinant DAT exhibits biochemical properties similar to those of the native enzyme of the promastigote stage parasites
Names used: DHAP acyltransferase; DHAPAT; dihydroxyacetone phosphate acyltransferase

Acar, N.; Gregoire, S.; Andre, A.; Juaneda, P.; Joffre, C.; Bron, A.M.; Creuzot-Garcher, C.P.; Bretillon, L. Plasmalogens in the retina: In situ hybridization of dihydroxyacetone phosphate acyltransferase (DHAP-AT) - the first enzyme involved in their biosynthesis - and comparative study of retinal and retinal pigment epithelial lipid composition (2007), Exp. Eye Res., 84, 143-151.
Organisms: Rattus norvegicus
Source tissue: retina (in situ hybridization of DHAP-AT mRNA is performed on rat eye sections. DHAP-AT is highly expressed in the inner segment of photoreceptors and in the retinal pigment epithelium, suggesting two distinct sites for plasmalogens biosynthesis)
Names used: DHAP-AT; dihydroxyacetone phosphate acyltransferase

Ebberink, M.S.; Mooyer, P.A.; Koster, J.; Dekker, C.J.; Eyskens, F.J.; Dionisi-Vici, C.; Clayton, P.T.; Barth, P.G.; Wanders, R.J.; Waterham, H.R. Genotype-phenotype correlation in PEX5-deficient peroxisome biogenesis defective cell lines (2009), Hum. Mutat., 30, 93-98.
Organisms: Homo sapiens
Source tissue: fibroblast
Application: medicine (DHPAT activity is decreased in fibroblast cell lines from patients with a deficient cytosolic receptor protein PEX5)
Names used: DHAPAT; dihydroxyacetone-phosphate acyltransferase

Zufferey, R.; Al-Ani, G.K.; Dunlap, K. Leishmania dihydroxyacetonephosphate acyltransferase LmDAT is important for ether lipid biosynthesis but not for the integrity of detergent resistant membranes (2009), Mol. Biochem. Parasitol., 168, 177-185.
Organisms: Leishmania major, Leishmania major V1
Protein: V1 [Leishmania major, Leishmania major V1]
Natural substrates and products: dihydroxyacetone phosphate + acyl-CoA -> 1-acyl-glycerone phosphate + CoA [Leishmania major, Leishmania major V1]
Function: malfunction (null mutant produces longer lipophosphoglycan molecules, that migrate slower into the membrane and are not released into the medium, levels of glycosylphosphatidylinositol-anchored proteins are increased in the membrane (maybe due to slower trnasperot through the secretory pathway), however, the integrity of detergent resistant membranes is not affected, and the typical metacyclic genes such as SHERP are still expressed, arabinosylated forms of lipophosphoglycan are still produced, and the normal morphology is still exhibited) [Leishmania major]; metabolism (catalyses initial step for glycerolipid metabolism, such as ether lipid derived virulence factor lipophosphoglycan and glycosylphosphatidylinositol-anchored proteins) [Leishmania major]; physiological function (important for normal growth, survival during stationary phase, and virulence) [Leishmania major]
Localisation: glycosome [Leishmania major]
Variants: null mutant deltalmdat/deltalmdat, and complemented null mutant, double mutants with additional loss of glycerol-3-phosphate acyltransferase (LmGAT) are not viable, thus, these two may be the only acyltransferases [Leishmania major]
Cloning: PCR-amplification, transfection of Leishmania by electroporation [Leishmania major]
Names used: DHAPAT [Leishmania major]; dihydroxyacetonephosphate acyltransferase [Leishmania major]; LmDAT [Leishmania major]

Al-Ani, G.; Patel, N.; Pirani, K.; Zhu, T.; Dhalladoo, S.; Zufferey, R. The N-terminal domain and glycosomal localization of Leishmania initial acyltransferase LmDAT are important for lipophosphoglycan synthesis (2011), PLoS ONE, 6, e27802.
Organisms: Leishmania major
Substrates and products: acyl-CoA + dihydroxyacetone phosphate -> CoA + acyldihydroxyacetone phosphate
Function: malfunction (an active enzyme is critical for normal growth and survival during the stationary phase. Deletion analyses show that the large N-terminal extension of this initial acyltransferase may be important for its stability or activity. Abrogation of the C-terminal glycosomal targeting signal sequence of LmDAT lead to extraglycosomal localization, do not impair its enzymatic activity but affect synthesis of the ether glycerolipid-based virulence factor lipophosphoglycan)
Variants: K852L (mutant shows no activity and fails to support normal growth and survival during the stationary phase); deletion analyses show that the large N-terminal extension of this initial acyltransferase may be important for its stability or activity. Abrogation of the C-terminal glycosomal targeting signal sequence of LmDAT lead to extraglycosomal localization, do not impair its enzymatic activity but affect synthesis of the ether glycerolipid-based virulence factor lipophosphoglycan
Molecular weight: 150000 Da (fusion protein)
Names used: LmDAT

Dittrich-Domergue, F.; Joubes, J.; Moreau, P.; Lessire, R.; Stymne, S.; Domergue, F. The bifunctional protein TtFARAT from Tetrahymena thermophila catalyzes the formation of both precursors required to initiate ether lipid biosynthesis (2014), J. Biol. Chem., 289, 21984-21994.
Organisms: Tetrahymena thermophila, Tetrahymena thermophila SB210
Protein: TTHERM_00221020 (I7LW01) (gene TTHERM_00221020) [Tetrahymena thermophila, Tetrahymena thermophila SB210]
Natural substrates and products: acyl-CoA + glycerone phosphate -> CoA + 1-acylglycerone phosphate [Tetrahymena thermophila, Tetrahymena thermophila SB210]
Substrates and products: the bifunctional enzyme preferentially displays dihydroxyacetone phosphate acyltransferase activity, substrate specificity, overview [Tetrahymena thermophila, Tetrahymena thermophila SB210]; oleoyl-CoA + glycerone phosphate -> CoA + 1-oleoyl-glycerone phosphate [Tetrahymena thermophila, Tetrahymena thermophila SB210]; palmitoleyl-CoA + glycerone phosphate -> CoA + 1-palmitoleyl-glycerone phosphate [Tetrahymena thermophila, Tetrahymena thermophila SB210]; palmitoyl-CoA + glycerone phosphate -> CoA + 1-palmitoyl-glycerone phosphate (palmitoyl-CoA is the preferred substrate) [Tetrahymena thermophila, Tetrahymena thermophila SB210]; stearoyl-CoA + glycerone phosphate -> CoA + 1-stearoyl-glycerone phosphate [Tetrahymena thermophila]
Metals and ions: Mg2+ (required) [Tetrahymena thermophila]
Function: the dihydroxyacetone phosphate acyltransferase in Tetrahymena termophila is fused to the fatty acid reductase, a bifunctional protein resulting from a gene fusion event that provides both substrates required to initiate ether lipid biosynthesis. The enzyme possesses an N-terminal FAR-like domain and a C-terminal acyltransferase-like domain, the latter shows dihydroxyacetone phosphate acyltransferase activity [Tetrahymena thermophila]
Localisation: peroxisome [Tetrahymena thermophila]
pH optimum: 7.5 (assay at) [Tetrahymena thermophila]
Temperature optimum: 30 °C (assay at) [Tetrahymena thermophila]
Cloning: gene TTHERM_00221020, DNA and amino acid sequence determination and analysis, sequence comparisons, recombinant transient expression of GFP-tagged truncated bifunctional enzyme in Nicotiana tabacum cv. Petit Havana epidermis, using the Agrobacterium tumefaciens GV3101 strain and used for transient expression system, and transgenic expression in Saccharomyces cerevisiae, the recombinant enzyme's N-terminal FAR-like domain produces both 16:0 and 18:0 fatty alcohols, whereas the C-terminal acyltransferase-like domain is able to rescue the lethal phenotype of the Saccharomyces cerevisiae double mutant cmy228 (gat1DELTAgat2DELTA). Coexpression in Saccharomyces cerevisiae with the alkyl-dihydroxyacetone phosphate synthase from Tetrahymena thermophila results the detection of various glycerolipids with an ether bond. In yeast, GAT1 and GAT2 are the only two acyltransferases acylating the sn-1 position of G3P and DHAP, thus being essential to initiate glycerolipid biosynthesis [Tetrahymena thermophila]
Names used: DHAP acyltransferase [Tetrahymena thermophila]; DHAPAT [Tetrahymena thermophila]; dihydroxyacetone phosphate acyltransferase [Tetrahymena thermophila]; male sterility protein (UniProt) [Tetrahymena thermophila]; TtFARAT [Tetrahymena thermophila]

Piano, V.; Nenci, S.; Magnani, F.; Aliverti, A.; Mattevi, A. Recombinant human dihydroxyacetonephosphate acyl-transferase characterization as an integral monotopic membrane protein (2016), Biochem. Biophys. Res. Commun., 481, 51-58 .
Organisms: Homo sapiens
Protein: GNPAT (O15228)
Natural substrates and products: acyl-CoA + glycerone phosphate -> CoA + acylglycerone phosphate
Localisation: peroxisomal membrane (inner side of the peroxisomal membrane)
Variants: DHAPATDELTA135 (the mutant enzyme is completely inactive)
Subunits: x * 70000, recombinant enzyme, SDS-PAGE; x * 109000, recombinant enzyme fused to enhanced green fluorescent protein, SDS-PAGE
Stability: the enzyme activity and stability is dependent on alkyl-dihydroxyacetone phosphate synthase presence
Cloning: expressed in HEK-293E cells and Pichia pastoris KM71H MutS strain
Purification: Ni-Sepharose resin column chromatography, His-Trap column chromatography and Superdex S200 gel filtration
Names used: DHAPAT; dihydroxyacetone phosphate acyl-transferase

Gu, L.; Zhu, Y.; Lin, X.; Li, Y.; Cui, K.; Prochownik, E.; Li, Y. Amplification of glyceronephosphate O-acyltransferase and recruitment of USP30 stabilize DRP1 to promote hepatocarcinogenesis (2018), Cancer Res., 78, 5808-5819 .
Organisms: Homo sapiens
Protein: GNPAT (O15228)
Natural substrates and products: acyl-CoA + glycerone phosphate -> CoA + acylglycerone phosphate
Function: physiological function (the enzyme recruits the enzyme USP30, which deubiquitylates and stabilizes dynamin-related protein 1, thereby facilitating regulation of mitochondrial morphology, lipid metabolism, and hepatocarcinogenesis)
Expression: up-regulated (the enzyme is upregulated in patients with hepatocellular carcinoma)
Localisation: peroxisome
Source tissue: BEL-7402 cell; FHCC-98 cell; HCCLM-9 cell; HEP-3B cell; Hep-G2 cell; hepatoma cell; HL-7702 cell; Huh-7 cell; MHCC97-L cell
Subunits: x * 70000, SDS-PAGE
Application: medicine (the enzyme is highly correlated with poor clinical outcome in patients with hepatocellular carcinoma)
Names used: glyceronephosphate O-acyltransferase; GNPAT

Zufferey, R.; Pirani, K.; Cheung-See-Kit, M.; Lee, S.; Williams, T.; Chen, D.; Hossain, M. The Trypanosoma brucei dihydroxyacetonephosphate acyltransferase TbDAT is dispensable for normal growth but important for synthesis of ether glycerophospholipids (2017), PLoS ONE, 12, e0181432 .
Organisms: Trypanosoma brucei
Natural substrates and products: acyl-CoA + glycerone phosphate -> CoA + acylglycerone phosphate
Substrates and products: arachidonoyl-CoA + glycerone phosphate -> CoA + arachidonoylglycerone phosphate (less than 10% activity compared to palmitoyl-CoA); lauroyl-CoA + glycerone phosphate -> CoA + lauroylglycerone phosphate (less than 10% activity compared to palmitoyl-CoA); linoleoyl-CoA + glycerone phosphate -> CoA + linoleoylglycerone phosphate (about 25% activity compared to palmitoyl-CoA); myristoyl-CoA + glycerone phosphate -> CoA + myristoylglycerone phosphate (about 60% activity compared to palmitoyl-CoA); oleoyl-CoA + glycerone phosphate -> CoA + oleoylglycerone phosphate (about 35% activity compared to palmitoyl-CoA); palmitoleoyl-CoA + glycerone phosphate -> CoA + palmitoleoylglycerone phosphate (about 60% activity compared to palmitoyl-CoA); palmitoyl-CoA + glycerone phosphate -> CoA + palmitoylglycerone phosphate (100% activity. Palmitoyl-CoA is the preferred acyl-CoA donor); stearoyl-CoA + glycerone phosphate -> CoA + stearoylglycerone phosphate (about 20% activity compared to palmitoyl-CoA)
Function: metabolism (in Trypanosoma brucei procyclic forms the enzyme is the physiologically relevant initial acyltransferase producing ether lipid precursors); physiological function (the enzyme is important for survival during stationary phase and synthesis of ether lipids. In contrast, the enzyme is dispensable for normal growth)
Localisation: glycosome
Subunits: x * 137000, calculated from amino acid sequence
Cloning: expressed in Saccharomyces cerevisiae cells
Names used: DAT; DHAP acyltransferase; DHAPAT; dihydroxyacetonephosphate acyltransferase